CTP biosynthesis via de novo pathway in Parvibaculum lavamentivorans (strain DS-1 / DSM 13023 / NCIMB 13966)

Class: Pyrimidine metabolism

Sub-pathway: UDP from UMP (UMPK route)
Step 1 of 1: Uridylate kinase, gene pyrH (Plav_3194), UniProt A7HY17, EC 2.7.4.22
  UMP + ATP = UDP + ADP [RHEA:24400]
  Regulation: Inhibited by UTP.
  Location: Cytoplasm
  Evidence for the pathway: by sequence model

Sub-pathway: CTP from UDP
Step 2 of 2: CTP synthase, gene pyrG (Plav_3156), UniProt A7HXX9, EC 6.3.4.2
  UTP + L-glutamine + ATP + H2O = CTP + L-glutamate + ADP + phosphate + 2 H(+) [RHEA:26426]
  L-glutamine + H2O = L-glutamate + NH4(+) [RHEA:15889]
  UTP + NH4(+) + ATP = CTP + ADP + phosphate + 2 H(+) [RHEA:16597]
  Regulation: Allosterically activated by GTP, when glutamine is the substrate; GTP has no effect on the reaction when ammonia is the substrate. The allosteric effector GTP functions by stabilizing the protein conformation that binds the tetrahedral intermediate(s) formed during glutamine hydrolysis. Inhibited by the product CTP, via allosteric rather than competitive inhibition.
  Evidence for the pathway: by sequence model
